Curated chemical-gene interactions, Comparative Toxicogenomics Database
Organism: Danio rerio

Effects on cell and tissue processes:
- Ellagic Acid affects the reaction [[Trinitrobenzenesulfonic Acid affects lipid metabolic process] which affects the abundance of the compound], in Embryo, Nonmammalian (PMID 37001296)
- [Trinitrobenzenesulfonic Acid affects lipid metabolic process] which affects the abundance of the compound, in Embryo, Nonmammalian (PMID 37001296)
- [Linuron affects phosphatidylcholine metabolic process] which results in increased abundance of the compound, in Embryo, Nonmammalian (PMID 36935584)
- [Silver Nitrate affects phosphatidylcholine metabolic process] which results in increased abundance of the compound, in Embryo, Nonmammalian (PMID 36935584)
- [Triclosan affects phosphatidylcholine metabolic process] which results in increased abundance of the compound, in Embryo, Nonmammalian (PMID 36935584)

Compound: Phosphatidylcholines (MeSH D010713)
